Multiple Actions of Amygdalin on Cellular Processes with an Emphasis on Female Reproduction
The Multiple Actions of Amygdalin on Cellular Processes with an Emphasis on Female Reproduction. Adriana Kolesarova, et al. Pharmaceuticals (Basel). 2021 Sep;14(9):881. PMC8468697, F2

Apoptotic effect of amygdalin via multiple cellular signaling pathways. Amygdalin activates p38MAPK, which affects death stimuli: activates Bax apoptotic proteins, and inhibits Bcl-2 anti-apoptotic proteins. Apoptosis-related proteins induce mitochondrial outer membrane permeabilization (MOMP), a decisive event in the process of cytochrome c release. Activation of the release of cytochrome c as a mitochondrial response to proapoptotic stimuli via the mitochondrial or intrinsic apoptotic pathway ultimately leads to activation of caspases including caspase-3, which induces apoptosis. Amygdalin induces ROS overproduction, which compromises oxidative balance and eventually leads to apoptosis. Amygdalin down-regulates cyclin-dependent kinase 2 (CDK2) and cyclin A, which induces cell cycle arrest in G0/G1 phase. Amygdalin also inhibits cell transfer from G1 to S phase resulting in the inhibition of cell proliferation and growth. ‘Activation’ shown by red arrows and ‘inhibition’ showed by black arrows.
